EC 2.7.11.19: phosphorylase kinase (BRENDA) (part 1 of 6)

Hunter, T. Protein kinases and phosphatases: the yin and yang of protein phosphorylation and signaling (1995), Cell, 80, 225-236.
Organisms: eukaryota
Natural substrates and products: ATP + a protein -> ADP + a phosphoprotein; protein kinases and protein phosphatases regulate enzyme activities in the cell, overview
Cofactors: ATP
Metals and ions: Mg2+
Activators (+): Ca2+/calmodulin (the phosphorylase kinase is activated by both cAMP-dependent protein kinase and Ca2+/calmodulin)
Post-translational modification: phosphoprotein (the phosphorylase kinase is activated by cAMP-dependent protein kinase)
Names used: phosphorylase kinase

Kemp, B.E.; Parker, M.W.; Hu, S.; Tiganis, T.; House, C. Substrate and pseudosubstrate interactions with protein kinases: determinants of specificity (1994), Trends Biochem. Sci., 19, 440-444.
Organisms: Mammalia
Natural substrates and products: ATP + a protein -> ADP + a phosphoprotein
Substrates and products: ATP + a protein -> ADP + a phosphoprotein (the phosphorylase kinase phosphorylates proteins and proteolytic fragments thereof, phosphorylation of multiple residues in the substrate sequence by mammary gland casein kinase); substrate specificity, the enzyme depends on basic residues for substrate recognition, overview, the residues at the substrate phosphorylation site greatly influence the enzyme activity, autoregulation by a pseudosubstrate mechanism, overview
Cofactors: ATP
Metals and ions: Mg2+
Activators (+): autoregulation by a pseudosubstrate mechanism, overview
Inhibitors (-): autoregulation by a pseudosubstrate mechanism, overview
Post-translational modification: phosphoprotein (autophosphorylation, the site often depends more on structure than on primary sequence)

Johnson, L.N.; Noble, M.E.M.; Owen, D.J. Active and inactive protein kinases: structural basis for regulation (1996), Cell, 85, 149-158.
Organisms: Mammalia
Reaction and mechanism: 2 ATP + phosphorylase b = 2 ADP + phosphorylase a (catalytic aspartate residue)
Natural substrates and products: ATP + phosphorylase b -> ADP + phosphorylase a
Cofactors: ATP
Metals and ions: Mg2+
Activators (+): activation segment structure
Subunits: the enzyme has an open, active conformation and a closed, inactive conformation
Crystal structure: crystallization of PhK in active conformation
Names used: PhK

Kemp, B.E.; Pearson, R.B.; House, M. Pseudosubstrate-based peptide inhibitors (1991), Methods Enzymol., 201, 287-304.
Organisms: Homo sapiens, Mus musculus, Oryctolagus cuniculus
Natural substrates and products: ATP + a protein -> ADP + a phosphoprotein [Mus musculus, Homo sapiens, Oryctolagus cuniculus]; ATP + phosphorylase b -> ADP + phosphorylase a [Mus musculus, Homo sapiens, Oryctolagus cuniculus]
Substrates and products: substrate specificity [Mus musculus, Homo sapiens, Oryctolagus cuniculus]
Cofactors: ATP [Mus musculus, Homo sapiens, Oryctolagus cuniculus]
Metals and ions: Mg2+ [Mus musculus, Homo sapiens, Oryctolagus cuniculus]
Inhibitors (-): LLRDPYALRSVRHLIDNCAFRL (autoregulatory pseudosubstrate sequence of the gamma subunit, residues 336-357) [Homo sapiens]; synthesis of peptides behaving as pseudosubstrates, determination of inhibitory potential [Homo sapiens, Mus musculus, Oryctolagus cuniculus]; VIRDPYALPPLRRLIDAYAFRI (autoregulatory pseudosubstrate sequence of the gamma subunit, residues 333-354) [Mus musculus]; VIRDPYALRPLRRLIDAYAFRI (autoregulatory pseudosubstrate sequence of the gamma subunit, residues 332-353) [Oryctolagus cuniculus]
Ki: Ki values of the pseudosubstrates in nano- to micromolar range [Mus musculus, Homo sapiens, Oryctolagus cuniculus]

Adams, J.A. Kinetic and catalytic mechanisms of protein kinases (2001), Chem. Rev., 101, 2271-2290.
Organisms: eukaryota
Natural substrates and products: ATP + phosphorylase b -> ADP + phosphorylase a
Substrates and products: ATP + a protein -> ADP + a phosphoprotein; poor activity on free amino acids, consensus sequence of PhK is R-XXS/TF-F
Cofactors: ATP (dependent on)
Metals and ions: Cd2+ (can partially substitue Mg2+); Co2+ (can partially substitue Mg2+); Mg2+ (dependent on, Mg2+ is the physiologic metal ion, other divalent cations are able to support nucleotide binding, but only Mn2+, Co2+, and Cd2+ can substitute Mg2+ in supporting the catalytic activity); Mn2+ (can partially substitue Mg2+)
KM: random kinetic mechanism, reaction order can be influenced by the sort of substrate
Subunits: phosphorylase kinase is a multisubunit protein kinase with molecular weight above 1000000 Da
Names used: PhK

da Cruz e Silva, E.F.; Cohen, P.T. Isolation and sequence analysis of a cDNA clone encoding the entire catalytic subunit of phosphorylase kinase (1987), FEBS Lett., 220, 36-42.
Organisms: Oryctolagus cuniculus
Protein: PHKG1 (P00518)
Cloning: isolation and sequence analysis of a cDNA clone encoding the entire catalytic subunit
Names used: phosphorylase B kinase gamma catalytic chain, skeletal muscle isoform

Dasgupta, M.; Blumenthal, D.K. Characterization of the regulatory domain of the gamma-subunit of phosphorylase kinase. The two noncontiguous calmodulin-binding subdomains are also autoinhibitory (1995), J. Biol. Chem., 270, 22283-22289.
Organisms: Oryctolagus cuniculus
Protein: PHKG1 (P00518)
Substrates and products: ATP + phosphorylase b -> ADP + phosphorylase a (cosubstrate: Mg-ATP complex)
Metals and ions: Mg2+ (requirement); Mg2+ (major role of Mg2+: cosubstrate in Mg2+-ATP complex); phosphate (requirement, phosphate containing enzyme)
Inhibitors (-): gamma subunit with autoinhibitory domains; regions of the gamma-subunit represented by PhK5 and PhK13 work in concert as regulatory subdomains that transduce Ca2+-induced conformational changes in the delta-subunit to the catalytic gamma-subunit through a pseudosubstrate autoinhibitory mechanism; Synthetic peptide PhK13 (derived from gamma subunit region, residues 302-326; kinetic; synergistic with PhK5); Synthetic peptide PhK5 (derived from gamma subunit region, residues 342-366; kinetic; synergistic with PhK13)
Source tissue: skeletal muscle
Temperature optimum: 30 °C (assay at)
Names used: phosphorylase B kinase gamma catalytic chain, skeletal muscle isoform

Dasgupta, M.; Honeycutt, T.; Blumenthal, D.K. The gamma-subunit of skeletal muscle phosphorylase kinase contains two noncontiguous domains that act in concert to bind calmodulin (1989), J. Biol. Chem., 264, 17156-17163.
Organisms: Oryctolagus cuniculus
Protein: PHKG1 (P00518)
Metals and ions: Ca2+ (phosphorylase kinase is a Ca2+-regulated, multisubunit enzyme that contains calmodulin as an integral subunit, the gamma-subunit of skeletal muscle phosphorylase kinase contains two noncontiguous domains that act in concert to bind calmodulin)
Source tissue: muscle
Names used: phosphorylase B kinase gamma catalytic chain, skeletal muscle isoform

Lowe, E.D.; Noble, M.E.; Skamnaki, V.T.; Oikonomakos, N.G.; Owen, D.J.; Johnson, L.N. The crystal structure of a phosphorylase kinase peptide substrate complex: kinase substrate recognition (1997), EMBO J., 16, 6646-6658.
Organisms: Oryctolagus cuniculus
Protein: PHKG1 (P00518)
Crystal structure: structure of a truncated form of the gamma-subunit of phosphorylase kinase in a ternary complex with a non-hydrolysable ATP analogue, adenylylimidodiphosphate, and a heptapeptide substrate related in sequence to both the natural substrate and to the optimal peptide substrate
Names used: phosphorylase B kinase gamma catalytic chain, skeletal muscle isoform

Owen, D.J.; Noble, M.E.; Garman, E.F.; Papageorgiou, A.C.; Johnson, L.N. Two structures of the catalytic domain of phosphorylase kinase: an active protein kinase complexed with substrate analogue and product (1995), Structure, 3, 467-482.
Organisms: Oryctolagus cuniculus
Protein: PHKG1 (P00518)
Source tissue: muscle (skeletal muscle)
Crystal structure: crystal structures of the catalytic core, residues 1-298, of the gamma-subunit, the binary complex with Mn2+/beta-gamma-imidoadenosine 5'-triphosphate to a resolution of 2.6 A and the binary complex with Mg2+/ADP to a resolution of 3.0 A
Names used: phosphorylase B kinase gamma catalytic chain, skeletal muscle isoform

Reimann, E.M.; Titani, K.; Ericsson, L.H.; Wade, R.D.; Fischer, E.H.; Walsh, K.A. Homology of the gamma subunit of phosphorylase b kinase with cAMP-dependent protein kinase (1984), Biochemistry, 23, 4185-4192.
Organisms: Oryctolagus cuniculus
Protein: PHKG1 (P00518)
Substrates and products: ATP + phosphorylase b -> ADP + phosphorylase a (cosubstrate: Mg-ATP complex)
Metals and ions: Calcium (dependent on); Mg2+ (requirement); Mg2+ (major role of Mg2+: cosubstrate in Mg2+-ATP complex); phosphate (requirement, phosphate containing enzyme)
Source tissue: skeletal muscle
Subunits: x * 44673, calculation from amino acid sequence; gamma subunit; homology with catalytic subunit of cAMP dependent protein kinase
Molecular weight: 44673 Da (x * 44673, calculation from amino acid sequence)
Names used: phosphorylase B kinase gamma catalytic chain, skeletal muscle isoform

Bender, P.K.; Emerson, C.P., Jr. Skeletal muscle phosphorylase kinase catalytic subunit mRNAs are expressed in heart tissue but not in liver (1987), J. Biol. Chem., 262, 8799-8805.
Organisms: Mus musculus
Protein: Phkg1 (P07934)
Source tissue: heart; muscle (skeletal muscle)
Names used: phosphorylase B kinase gamma catalytic chain, skeletal muscle isoform

Chamberlain, J.S.; VanTuinen, P.; Reeves, A.A.; Philip, B.A.; Caskey, C.T. Isolation of cDNA clones for the catalytic gamma subunit of mouse muscle phosphorylase kinase: expression of mRNA in normal and mutant Phk mice (1987), Proc. Natl. Acad. Sci. USA, 84, 2886-2890.
Organisms: Mus musculus
Protein: Phkg1 (P07934)
Cloning: isolation of cDNA clones for the catalytic gamma subunit of mouse muscle phosphorylase kinase
Names used: phosphorylase B kinase gamma catalytic chain, skeletal muscle isoform

Maichele, A.J.; Farwell, N.J.; Chamberlain, J.S. A B2 repeat insertion generates alternate structures of the mouse muscle gamma-phosphorylase kinase gene (1993), Genomics, 16, 139-149.
Organisms: Mus musculus
Protein: Phkg1 (P07934)
Source tissue: muscle
Variants: a B2 repeat insertion generates alternate structures of the mouse muscle gamma-phosphorylase kinase gene
Names used: phosphorylase B kinase gamma catalytic chain, skeletal muscle isoform

Hanks, S.K. Homology probing: identification of cDNA clones encoding members of the protein-serine kinase family (1987), Proc. Natl. Acad. Sci. USA, 84, 388-392.
Organisms: Homo sapiens
Protein: PHKG2 (P15735)
Source tissue: cell culture (HeLa cells)
Names used: phosphorylase B kinase gamma catalytic chain, testis/liver isoform

Cawley, K.C.; Akita, C.G.; Angelos, K.L.; Walsh, D.A. Characterization of the gene for rat phosphorylase kinase catalytic subunit (1993), J. Biol. Chem., 268, 1194-1200.
Organisms: Rattus norvegicus
Protein: Phkg1 (P13286)
Natural substrates and products: key enzyme in glycogen metabolism
Subunits: hexadecamer (alpha4beta4gamma4delta4, alpha and beta subunits are regulatory, delta is calmodulin, and the gamma subunit is catalytic); subunit composition of alpha4beta4gamma4delta4, in which the alpha and beta subunits are regulatory, delta is calmodulin, and the gamma subunit is catalytic
Names used: phosphorylase B kinase gamma catalytic chain, skeletal muscle isoform

Cawley, K.C.; Ramachandran, C.; Gorin, F.A.; Walsh, D.A. Nucleotide sequence of cDNA encoding the catalytic subunit of phosphorylase kinase from rat soleus muscle (1988), Nucleic Acids Res., 16, 2355-2356.
Organisms: Rattus norvegicus
Protein: Phkg1 (P13286)
Source tissue: muscle (soleus muscle)
Cloning: nucleotide sequence of cDNA encoding the catalytic subunit
Names used: phosphorylase B kinase gamma catalytic chain, skeletal muscle isoform

Burwinkel, B.; Shiomi, S.; Al Zaben, A.; Kilimann, M.W. Liver glycogenosis due to phosphorylase kinase deficiency: PHKG2 gene structure and mutations associated with cirrhosis (1998), Hum. Mol. Genet., 7, 149-154.
Organisms: Homo sapiens
Protein: PHKG2 (P15735)
Natural substrates and products: mutations in PHKG2, the catalytic gamma subunit, are associated with an increased cirrhosis risk
Names used: phosphorylase B kinase gamma catalytic chain, testis/liver isoform

Hanks, S.K. Messenger ribonucleic acid encoding an apparent isoform of phosphorylase kinase catalytic subunit is abundant in the adult testis (1989), Mol. Endocrinol., 3, 110-116.
Organisms: Homo sapiens
Protein: PHKG2 (P15735)
Source tissue: testis
Names used: phosphorylase B kinase gamma catalytic chain, testis/liver isoform

Maichele, A.J.; Burwinkel, B.; Maire, I.; Sovik, O.; Kilimann, M.W. Mutations in the testis/liver isoform of the phosphorylase kinase gamma subunit (PHKG2) cause autosomal liver glycogenosis in the gsd rat and in humans (1996), Nat. Genet., 14, 337-340.
Organisms: Homo sapiens
Protein: PHKG2 (P15735)
Variants: regulatory enzyme of glycogen metabolism, mutations in the testis/liver isoform of the phosphorylase kinase gamma subunit cause autosomal liver glycogenosis. Mutation V106E, G189E and D215N are responsible for autosomal form of Phk deficiency
Names used: phosphorylase B kinase gamma catalytic chain, testis/liver isoform

Calalb, M.B.; Fox, D.T.; Hanks, S.K. Molecular cloning and enzymatic analysis of the rat homolog of "PhK-gamma T," an isoform of phosphorylase kinase catalytic subunit (1992), J. Biol. Chem., 267, 1455-1463.
Organisms: Rattus norvegicus
Protein: Phkg2 (P31325)
Natural substrates and products: ATP + protein -> ADP + phosphoprotein (in the presence of Ca2+/calmodulin, the isoform PhK-gamma T of the catalytic subunit is able to efficiently phosphorylate glycogen phosphorylase and convert it from an inactive to an active form)
Source tissue: testis
Cloning: PhK-gamma T isoform of phosphorylase kinase catalytic subunit
Names used: phosphorylase B kinase gamma catalytic chain, testis/liver

Wehner, M.; Kilimann, M.W. Human cDNA encoding the muscle isoform of the phosphorylase kinase gamma subunit (PHKG1) (1995), Hum. Genet., 96, 616-618.
Organisms: Homo sapiens
Protein: PHKG1 (Q16816)
Cloning: cDNA sequence and predicted primary structure of the gamma M subunit
Names used: phosphorylase B kinase gamma catalytic chain, skeletal muscle isoform

Bahri, S.M.; Chia, W. DPhK-gamma, a putative Drosophila kinase with homology to vertebrate phosphorylase kinase gamma subunits: molecular characterisation of the gene and phenotypic analysis of loss of function mutants (1994), Mol. Gen. Genet., 245, 588-597.
Organisms: Drosophila melanogaster
Protein: PhKgamma (Q9VYV7)
Natural substrates and products: enzyme is required in early embryonic processes, such as gastrulation and mesoderm formation
Names used: DphK-gamma; phosphorylase B kinase GAMMA catalytic chain

Kawai, J.; Shinagawa, A.; Shibata, K.; Yoshino, M.; Itoh, M.; et al. Functional annotation of a full-length mouse cDNA collection (2001), Nature, 409, 685-690.
Organisms: Mus musculus
Protein: Phkg2 (Q9DB30)
Names used: phosphorylase B kinase gamma catalytic chain, testis/liver isoform

Krebs, E.G.; Fischer, E.H. Phosphorylase b-to-a converting enzyme of rabbit skeletal muscle (1956), Biochim. Biophys. Acta, 20, 150-157.
Organisms: Oryctolagus cuniculus
Natural substrates and products: ATP + phosphorylase b -> ? (involved in glycogen metabolism regulation)
Substrates and products: ATP + phosphorylase b -> ADP + phosphorylase a (cosubstrate: Mg-ATP complex)
Metals and ions: Ca2+ (not); Mg2+ (requirement); Mg2+ (can replace Mn2+); Mg2+ (major role of Mg2+: cosubstrate in Mg2+-ATP complex); Mn2+ (requirement); Mn2+ (optimal at ATP:Mg ratio of 1:1); phosphate (requirement, phosphate containing enzyme)
Localisation: cytosol; soluble
Source tissue: skeletal muscle
pH optimum: 8.8
pH range: 6.6-9.1 (about half-maximal activity at pH 6.6 and 9.1, activity increases up to pH 8, sharp drop above 9)
Temperature optimum: 30 °C (assay at)
Storage: -20°C, partially purified, at least 2 months
Purification: partial

Rall, T.W.; Wosilait, W.D.; Sutherland, E.W. Interconversion of phosphorylase a and phosphorylase b from dog heart muscle (1956), Biochim. Biophys. Acta, 20, 69-76.
Organisms: Canis lupus familiaris
Substrates and products: ATP + liver dephosphophosphorylase -> ?; ATP + phosphorylase b -> ADP + phosphorylase a (cosubstrate: Mg-ATP complex); ATP + phosphorylase b -> ADP + phosphorylase a (phosphorylase b from heart); ATP + phosphorylase b -> ADP + phosphorylase a (rabbit skeletal muscle)
Metals and ions: Mg2+ (requirement); Mg2+ (major role of Mg2+: cosubstrate in Mg2+-ATP complex); Mn2+ (requirement); phosphate (requirement, phosphate containing enzyme)
Temperature optimum: 37 °C (assay at)
Purification: heart

Krebs, E.G.; Love, D.S.; Bratvold, G.E.; Trayser, K.A.; Meyer, W.L.; Fischer, E.H. Purification and properties of rabbit skeletal muscle phosphorylase b kinase (1964), Biochemistry, 3, 1022-1033.
Organisms: Oryctolagus cuniculus
Protein: New Zealand white (female)
Substrates and products: ATP + phosphorylase b -> ADP + phosphorylase a (cosubstrate: Mg-ATP complex)
Cofactors: ADP (activation); ADP (can partially replace ATP in the activation of nonactivated enzyme); ATP (activation of nonactivated enzyme by phosphorylation of subunits A and B, not C)
Metals and ions: Mg2+ (requirement); Mg2+ (major role of Mg2+: cosubstrate in Mg2+-ATP complex); Mn2+ (requirement); Mn2+ (can substitute for Mg2+); phosphate (requirement, phosphate containing enzyme)
Activators (+): adenosine 3',5'-monophosphate (i.e. cAMP, activation of nonactivated enzyme, not alone, only in the presence of Mg2+ or Mn2+); adenosine 3',5'-monophosphate (no enhancement or inhibition of this activation by various nucleotides and other compounds, overview); Ca2+-dependent protease (proteolytic activation of nonactivated enzyme); Ca2+-dependent protease (i.e. kinase-activating factor); glycogen (activation); glycogen (pH-dependent); heparin (activation); heparin (pH-dependent); phosphorylation by protein kinases; no activation by g poly-aspartic acid, hexametaphosphate, yeast nucleic acid, at pH 6.8; No activation by substrates of phosphorylase b reaction, i.e. AMP or glucose 1-phosphate; the nonactivated enzyme is activated either by limited proteolysis; Trypsin (at low concentration); Trypsin (proteolytic activation of nonactivated enzyme)
Inhibitors (-): ATP (otherwise activating; total inhibition if ATP concentration exceeds that of divalent cation (i.e. Mg2+)); glucose (less effective than glucose 6-phosphate, pH 8.2); glucose 6-phosphate (pH 8.2); heparin (depending on pH it inhibits or activates nonactivated enzyme); Hexametaphosphate (pH 8.2); no inhibition by glucose 1-phosphate (gammadelta subunit complex); no inhibition by spermidine, spermine, F-; no inhibition by UDPglucose; Polyaspartic acid (pH 8.2); protamine (pH 8.2); Zn2+
KM: pH-dependence of kinetic parameters; 0.01 mM for phosphorylase b (pH 7.5, in the presence of glycogen); 0.015-0.017 mM for phosphorylase b (activated enzyme, pH 8.2); 0.03-0.037 mM for ATP (pH 8.5); 0.03-0.037 mM for ATP (phosphorylase b); 0.03-0.037 mM for ATP (activated enzyme, pH 7.5); 0.04 mM for phosphorylase b (before activation, pH 8.2); 0.12 mM for phosphorylase b (pH 7.5); 0.125 mM for phosphorylase b (before activation, pH 7.5); 0.24 mM for ATP (nonactivated enzyme, pH 7.5); 0.25 mM for phosphorylase b (pH 7.6); 0.38 mM for ATP (activated enzyme, pH 7.5)
Source tissue: skeletal muscle
Temperature optimum: 30 °C (assay at)
Stability: Unstable in the presence of Mg2+
Storage: Frozen, at least 6 months
Purification: as nonactivated enzyme; to near homogeneity (phosphorylase b is a persistent contaminant)

Meyer, W.L.; Fischer, E.H.; Krebs, E.G. Activation of skeletal muscle phosphorylase b kinase by calcium ion (1964), Biochemistry, 3, 1033-1039.
Organisms: Oryctolagus cuniculus
Substrates and products: ATP + phosphorylase b -> ADP + phosphorylase a (cosubstrate: Mg-ATP complex)
Metals and ions: Ba2+ (activation, can replace Ca2+ with 60% efficiency); Ca2+ (irreversible activation of nonactivated kinase by preincubation together with a separate kinase-activating factor independent of cAMP, kinetics); Co2+ (not); Fe3+ (not); Mg2+ (requirement); Mg2+ (not); Mg2+ (major role of Mg2+: cosubstrate in Mg2+-ATP complex); Mn2+ (requirement); Mn2+ (can substitute for Ca2+); Fe2+, Zn2+ or Ni2+; phosphate (requirement, phosphate containing enzyme); Sr2+ (activation, can replace Ca2+ with 60% efficiency)
Activators (+): Ca2+-dependent protease (i.e. kinase-activating factor); no activation of nonactivated enzyme by renin (with or without Ca2+), thrombin (with or without Ca2+), phospholipase D from Clostridium perfringens or phospholipase from Crotalus adamanteus; the nonactivated enzyme is activated either by limited proteolysis; Trypsin (proteolytic activation of nonactivated enzyme)
Inhibitors (-): EDTA (Ca2+ restores; less effective than EGTA); EGTA (nonactivated enzyme, more effective than EDTA; strong); no inhibition by diethyldithiocarbamic acid, 2,2'-dipyridyl
KM: 0.03-0.037 mM for ATP (phosphorylase b); 0.03-0.037 mM for ATP (activated enzyme, pH 7.5); 0.14 mM for phosphorylase b (before activation, pH 7.5)
Source tissue: skeletal muscle
Temperature optimum: 30 °C (assay at)
Purification: partial

Graves, D.J.; Hayakawa, T.; Horvitz, R.A.; Beckman, E.; Krebs, E.G. Studies on the subunit structure of trypsin-activated phosphorylase kinase (1973), Biochemistry, 12, 580-585.
Organisms: Oryctolagus cuniculus
Substrates and products: ATP + phosphorylase b -> ADP + phosphorylase a (cosubstrate: Mg-ATP complex)
Metals and ions: Mg2+ (requirement); Mg2+ (major role of Mg2+: cosubstrate in Mg2+-ATP complex); phosphate (requirement, phosphate containing enzyme)
Activators (+): the nonactivated enzyme is activated either by limited proteolysis; Trypsin (proteolytic activation of nonactivated enzyme)
Source tissue: skeletal muscle
Thermal stability: 20 °C (2 mg enzyme/ml, trypsin-activated enzyme, with or without ATP, 4 h stable)
Stability: Effects of protein concentration, buffer and ATP on stability and dissociation behaviour of trypsin-activated enzyme; In the presence of ATP nonactivated enzyme does not dissociate into catalytically active subunits as trypsin-activated enzyme does; Nonactivated or protein kinase-activated enzyme stable in the cold, not trypsin-activated enzyme; unstable in dilute solutions
Storage: 0°C, 2 mg enzyme/ml, trypsin-activated enzyme, with or without ATP, 30% loss of activity within 4 h; 20°C, 2 mg enzyme/ml, trypsin-activated enzyme, with or without ATP, 4 h

Hayakawa, T.; Perkins, J.P.; Walsh, D.A.; Krebs, E.G. Physiochemical properties of rabbit skeletal muscle phosphorylase kinase (1973), Biochemistry, 12, 567-573.
Organisms: Oryctolagus cuniculus
Substrates and products: ATP + phosphorylase b -> ADP + phosphorylase a (cosubstrate: Mg-ATP complex)
Metals and ions: Mg2+ (requirement); Mg2+ (major role of Mg2+: cosubstrate in Mg2+-ATP complex); phosphate (requirement, phosphate containing enzyme)
Inhibitors (-): DTNB (only gradual loss of activity after more than 10 min, pH-dependent)
Source tissue: skeletal muscle
Molecular weight: amino acid composition; enzyme aggregates to high polymeric forms which arise as artifacts during isolation procedure due to sensitivity to high hydrostatic pressure, e.g. during sucrose density gradient centrifugation at very high angular velocities; 1330000 Da (analytical ultracentrifugation); 1330000 Da (nonactivated enzyme)
pH optimum: pI: 5.77 (nonactivated rabbit enzyme); nonactivated kinase activity ratios at pH 6.8/8.2: between 0.01-0.05, activated kinase activity ratio: about 0.6
Stability: isoelectric focusing inactivates

Hayakawa, T.; Perkins, J.P.; Krebs, E.G. Studies of the subunit structure of rabbit skeletal muscle phosphorylase kinase (1973), Biochemistry, 12, 574-580.
Organisms: Oryctolagus cuniculus
Substrates and products: ATP + phosphorylase b -> ADP + phosphorylase a (cosubstrate: Mg-ATP complex)
Cofactors: ATP (activation of nonactivated enzyme by phosphorylation of subunits A and B, not C)
Metals and ions: Mg2+ (requirement); Mg2+ (major role of Mg2+: cosubstrate in Mg2+-ATP complex); phosphate (requirement, phosphate containing enzyme)
Activators (+): autophosphorylation; phosphorylation by protein kinases; the nonactivated enzyme is activated either by limited proteolysis
Source tissue: skeletal muscle
Subunits: partial amino acid composition of subunits

Tu, J.I.; Graves, D.J. Inhibition of the phosphorylase kinase catalyzed reaction by glucose-6-P (1973), Biochem. Biophys. Res. Commun., 53, 59-65.
Organisms: Oryctolagus cuniculus
Substrates and products: ATP + modified phosphorylase b -> ? (modification at AMP-site); ATP + phosphorylase b -> ADP + phosphorylase a (cosubstrate: Mg-ATP complex)
Metals and ions: Mg2+ (requirement); Mg2+ (major role of Mg2+: cosubstrate in Mg2+-ATP complex); phosphate (requirement, phosphate containing enzyme)
Inhibitors (-): glucose 6-phosphate (Mg2+ protects, phosphorylase b as substrate, mechanism, kinetics; no inhibition with modified phosphorylase b or a tetradecapeptide as substrate)
Source tissue: skeletal muscle

Yeoman, S.J.; Cohen, P. The hormonal control of activity of skeletal muscle phosphorylase kinase. Phosphorylation of the enzyme at two sites in vivo in response to adrenalin (1975), Eur. J. Biochem., 51, 93-104.
Organisms: Oryctolagus cuniculus
Substrates and products: ATP + phosphorylase b -> ADP + phosphorylase a (r); ATP + phosphorylase b -> ADP + phosphorylase a (cosubstrate: Mg-ATP complex)
Metals and ions: Ca2+; Mg2+ (requirement); Mg2+ (major role of Mg2+: cosubstrate in Mg2+-ATP complex); phosphate (requirement, phosphate containing enzyme)
Source tissue: skeletal muscle
pH optimum: activity ratios at pH 6.8/8.2: 0.01-0.02 (phosphorylase kinase a), 0.36 (phosphorylase kinase sa), 0.67 (phosphorylase kinase a')
Purification: as in vivo activated phosphorylase sa

Pickett-Gies, C.A.; Walsh, D.A. Phosphorylase kinase (1986), The Enzymes, 3rd. Ed. (Boyer, P. D. , Krebs, E. G. , eds. ), 17, 395-456.
Organisms: Bos taurus, Cavia porcellus, Gallus gallus, Mus musculus, Oryctolagus cuniculus, Rattus norvegicus, Squalus acanthias, Saccharomyces cerevisiae
Protein: commercial baker's yeast [Saccharomyces cerevisiae]
Natural substrates and products: ATP + phosphorylase b -> ? (involved in glycogenolysis) [Gallus gallus, Cavia porcellus, Mus musculus, Rattus norvegicus, Saccharomyces cerevisiae, Bos taurus, Oryctolagus cuniculus, Squalus acanthias]
Substrates and products: ATP + Ca2+-dependent transport ATPase -> ? (rabbit) [Oryctolagus cuniculus]; ATP + casein -> ? [Rattus norvegicus]; ATP + casein -> ? (rabbit) [Oryctolagus cuniculus]; ATP + glycogen synthase -> ADP + phosphoglycogen synthase [Mus musculus, Rattus norvegicus, Saccharomyces cerevisiae]; ATP + glycogen synthase -> ADP + phosphoglycogen synthase (rabbit phosphorylase kinase) [Oryctolagus cuniculus]; ATP + glycogen synthase -> ADP + phosphoglycogen synthase (phosphorylatable residue: Ser-7) [Oryctolagus cuniculus]; ATP + nonactivated phosphorylase kinase -> ADP + activated phosphorylase kinase (presumably only in vitro) [Gallus gallus, Cavia porcellus, Mus musculus, Rattus norvegicus, Saccharomyces cerevisiae, Bos taurus, Oryctolagus cuniculus, Squalus acanthias]; ATP + nonactivated phosphorylase kinase -> ADP + activated phosphorylase kinase (i.e. autophosphorylation and autoactivation) [Gallus gallus, Cavia porcellus, Mus musculus, Rattus norvegicus, Saccharomyces cerevisiae, Bos taurus, Oryctolagus cuniculus, Squalus acanthias]; ATP + peptides derived from glycogen synthase -> ? (rabbit, overview) [Oryctolagus cuniculus]; ATP + phosphorylase b -> ADP + phosphorylase a (cosubstrate: Mg-ATP complex) [Gallus gallus, Cavia porcellus, Mus musculus, Rattus norvegicus, Saccharomyces cerevisiae, Bos taurus, Oryctolagus cuniculus, Squalus acanthias]; ATP + phosphorylase b -> ADP + phosphorylase a (main reaction) [Gallus gallus, Cavia porcellus, Mus musculus, Rattus norvegicus, Saccharomyces cerevisiae, Bos taurus, Oryctolagus cuniculus, Squalus acanthias]; ATP + phosphorylase b -> ADP + phosphorylase a (phosphorylation site: Ser-14) [Gallus gallus, Cavia porcellus, Mus musculus, Rattus norvegicus, Saccharomyces cerevisiae, Bos taurus, Oryctolagus cuniculus, Squalus acanthias]; ATP + phosphorylase b -> ADP + phosphorylase a (ATP can be replaced by 8-azido-ATP and its 2',3'-dialdehyde derivative, not by any other natural nucleotide triphosphate) [Gallus gallus, Cavia porcellus, Mus musculus, Rattus norvegicus, Saccharomyces cerevisiae, Bos taurus, Oryctolagus cuniculus, Squalus acanthias]; ATP + sarcolemmal Na+,K+ ATPase -> ? (rabbit) [Oryctolagus cuniculus]; ATP + synthetic peptides derived from phosphorylase b -> ? (overview) [Gallus gallus, Cavia porcellus, Mus musculus, Rattus norvegicus, Saccharomyces cerevisiae, Bos taurus, Oryctolagus cuniculus, Squalus acanthias]; ATP + synthetic peptides derived from phosphorylase b -> ? (rabbit) [Saccharomyces cerevisiae]; ATP + troponin I -> ADP + phosphotroponin I (phosphorylation site) [Mus musculus, Oryctolagus cuniculus]; ATP + troponin I -> ADP + phosphotroponin I (phosphorylation site (Thr-residue)) [Oryctolagus cuniculus]; ATP + troponin I -> ADP + phosphotroponin I (rabbit phosphorylase kinase) [Oryctolagus cuniculus]; gammadelta complex catalyzes EGTA-insensitive phosphorylation of holoenzyme [Gallus gallus, Cavia porcellus, Mus musculus, Rattus norvegicus, Bos taurus, Oryctolagus cuniculus, Squalus acanthias]
Cofactors: ADP (activation) [Gallus gallus, Cavia porcellus, Mus musculus, Rattus norvegicus, Saccharomyces cerevisiae, Bos taurus, Oryctolagus cuniculus, Squalus acanthias]; ADP (stimulates phosphorylase conversion and autophosphorylation, 8 mol ADP per mol (alphabetagammadelta)4) [Gallus gallus, Cavia porcellus, Mus musculus, Rattus norvegicus, Saccharomyces cerevisiae, Bos taurus, Oryctolagus cuniculus, Squalus acanthias]; ADP (allosteric effector) [Gallus gallus, Cavia porcellus, Mus musculus, Rattus norvegicus, Saccharomyces cerevisiae, Bos taurus, Oryctolagus cuniculus, Squalus acanthias]; ATP (by autophosphorylation or protein kinase phosphorylation) [Gallus gallus, Cavia porcellus, Mus musculus, Rattus norvegicus, Bos taurus, Oryctolagus cuniculus, Squalus acanthias]; ATP (not alone, only in the presence of Mg2+ or Mn2+) [Gallus gallus, Cavia porcellus, Mus musculus, Rattus norvegicus, Bos taurus, Oryctolagus cuniculus, Squalus acanthias]; ATP (by phosphorylation of subunits alpha, beta not gamma) [Gallus gallus, Cavia porcellus, Mus musculus, Rattus norvegicus, Bos taurus, Oryctolagus cuniculus, Squalus acanthias]; Calmodulin (requirement) [Gallus gallus, Cavia porcellus, Mus musculus, Rattus norvegicus, Bos taurus, Oryctolagus cuniculus, Squalus acanthias]; Calmodulin (allosteric effector) [Gallus gallus, Cavia porcellus, Mus musculus, Rattus norvegicus, Bos taurus, Oryctolagus cuniculus, Squalus acanthias]; Calmodulin (calmodulin containing enzyme i.e. tightly bound delta subunit) [Gallus gallus, Cavia porcellus, Mus musculus, Rattus norvegicus, Bos taurus, Oryctolagus cuniculus, Squalus acanthias]; Calmodulin (in the presence of Ca2+: 1 mol extrinsic calmodulin per mol alphabetagammadelta rabbit enzyme) [Oryctolagus cuniculus]; Calmodulin (no activation of bovine red skeletal muscle or rabbit cardiac enzymes) [Oryctolagus cuniculus]
Metals and ions: Ca2+ (requirement) [Gallus gallus, Cavia porcellus, Mus musculus, Bos taurus, Squalus acanthias]; Ca2+ (isolated delta-subunit from rabbit has 4 Ca2+-binding sites of which 2 are lost at high ionic strength and 2 Mg2+/Ca2+-binding sites that can bind either ion, treatment of gammadelta-subunit complex with EGTA with following centrifugation leads to Ca2+-independent catalytic activity) [Gallus gallus, Cavia porcellus, Mus musculus, Rattus norvegicus, Bos taurus, Oryctolagus cuniculus, Squalus acanthias]; Ca2+ (synergism with Mg2+) [Gallus gallus, Cavia porcellus, Mus musculus, Rattus norvegicus, Bos taurus, Oryctolagus cuniculus, Squalus acanthias]; Ca2+ (allosteric mechanism) [Gallus gallus, Cavia porcellus, Mus musculus, Rattus norvegicus, Bos taurus, Oryctolagus cuniculus, Squalus acanthias]; Ca2+ (required for activity and activation) [Gallus gallus, Cavia porcellus, Mus musculus, Rattus norvegicus, Bos taurus, Oryctolagus cuniculus, Squalus acanthias]; Mg2+ (requirement) [Gallus gallus, Cavia porcellus, Mus musculus, Rattus norvegicus, Saccharomyces cerevisiae, Bos taurus, Oryctolagus cuniculus, Squalus acanthias]; Mg2+ (enzyme catalyzes its own phosphorylation (i.e. alpha and beta subunits, not gammadelta subunit complex) in the presence of MgATP2- and Ca2+) [Gallus gallus, Cavia porcellus, Mus musculus, Rattus norvegicus, Bos taurus, Oryctolagus cuniculus, Squalus acanthias]; Mg2+ (synergism with Ca2+) [Gallus gallus, Cavia porcellus, Mus musculus, Rattus norvegicus, Bos taurus, Oryctolagus cuniculus, Squalus acanthias]; Mg2+ (Mg2+ added in excess of ATP concentration stimulates) [Gallus gallus, Cavia porcellus, Mus musculus, Rattus norvegicus, Bos taurus, Oryctolagus cuniculus, Squalus acanthias]; Mg2+ (allosteric effector, rabbit delta-subunit has two Mg2+/Ca2+-binding sites that can bind either ion) [Gallus gallus, Cavia porcellus, Mus musculus, Rattus norvegicus, Bos taurus, Oryctolagus cuniculus, Squalus acanthias]; Mg2+ (major role of Mg2+: cosubstrate in Mg2+-ATP complex) [Gallus gallus, Cavia porcellus, Mus musculus, Rattus norvegicus, Saccharomyces cerevisiae, Bos taurus, Oryctolagus cuniculus, Squalus acanthias]; Mg2+ (required for activity phosphorylation by (cAMP-dependent protein kinase)) [Gallus gallus, Cavia porcellus, Mus musculus, Rattus norvegicus, Bos taurus, Oryctolagus cuniculus, Squalus acanthias]; phosphate (contains 7.18-19 mol per mol (alphabetagammadelta)4 depending on phosphorylation status) [Gallus gallus, Cavia porcellus, Mus musculus, Rattus norvegicus, Bos taurus, Oryctolagus cuniculus, Squalus acanthias]; phosphate (requirement, phosphate containing enzyme) [Gallus gallus, Cavia porcellus, Mus musculus, Rattus norvegicus, Saccharomyces cerevisiae, Bos taurus, Oryctolagus cuniculus, Squalus acanthias]; phosphate (nonactivated enzyme is activated by phosphorylation) [Gallus gallus, Cavia porcellus, Mus musculus, Rattus norvegicus, Bos taurus, Oryctolagus cuniculus, Squalus acanthias]